Citrate cycle (TCA cycle) in Zea mays
Subsystem of Published model iRS1563, a genome-scale metabolic model of Zea mays. It holds 15 reactions and 16 genes.
The model file names no subsystems; reactions are grouped by the subsystem or pathway that their identifiers have in BiGG, VMH, KEGG or MetaCyc, so a group may be only a fragment of its pathway.

reaction | equation | compartment | EC | gene rule | PMID
oxalosuccinate carboxy-lyase (2-oxoglutarate-forming) | H+ + Oxalosuccinate ⇌ CO2 + 2-Oxoglutarate | cytoplasm | - | LOC541913 [GRMZM2G071021] | -
(S)-malate:NAD+ oxidoreductase | NAD+ + (S)-Malate → NADH + Oxaloacetate + H+ | cytoplasm | - | LOC103647398 [GRMZM2G043501] | -
(S)-malate:NAD+ oxidoreductase | NAD+ + (S)-Malate ⇌ NADH + Oxaloacetate + H+ | mitochondrion | - | LOC100279194 [GRMZM2G162663] | -
acetyl-CoA:oxaloacetate C-acetyltransferase (thioester-hydrolysing) | CoA + H+ + Citrate ⇌ H2O + Acetyl-CoA + Oxaloacetate | mitochondrion | - | LOC103646265 [GRMZM2G075145] | -
(S)-malate:NAD+ oxidoreductase | NAD+ + (S)-Malate ⇌ NADH + Oxaloacetate + H+ | plastid | - | LOC100279194 [GRMZM2G162663] | -
(S)-malate:NAD+ oxidoreductase | NAD+ + (S)-Malate ⇌ NADH + Oxaloacetate + H+ | peroxisome | - | LOC101202696 [GRMZM2G085474] or LOC101202696 [GRMZM2G085474] | -
acetyl-CoA:oxaloacetate C-acetyltransferase (thioester-hydrolysing) | CoA + H+ + Citrate ⇌ H2O + Acetyl-CoA + Oxaloacetate | peroxisome | - | LOC103631953 [GRMZM2G029055] or LOC103639438 [GRMZM2G143450] | -
acetyl-CoA:oxaloacetate C-acetyltransferase [(pro-S)-carboxymethyl-forming, ADP-phosphorylating] | ATP + CoA + Citrate → ADP + Orthophosphate + Acetyl-CoA + Oxaloacetate + H+ | cytoplasm | - | LOC101202696 [GRMZM2G085474] | -
Succinate:CoA ligase (GDP-forming) | CoA + Succinate + GTP ⇌ Orthophosphate + GDP + Succinyl-CoA | cytoplasm | - | LOC103650025 [GRMZM2G043109] | -
(S)-malate hydro-lyase (fumarate-forming) | (S)-Malate ⇌ H2O + Fumarate | mitochondrion | - | AC197705.4_FG [AC197705_DOT_4_FG] | -
isocitrate hydro-lyase (cis-aconitate-forming) | Isocitrate ⇌ H2O + cis-Aconitate | peroxisome | - | ((LOC606722 [GRMZM2G161337] and LOC103625743 [GRMZM2G003109]) and (GRMZM2G171383 and GRMZM2G171383 and GRMZM2G171383 and GRMZM2G171383)) or LOC606722 [GRMZM2G161337] | -
Succinate:ubiquinone oxidoreductase | Succinate + Ubiquinone → Fumarate + Ubiquinol | cytoplasm | - | - | -
succinyl-CoA:enzyme N6-(dihydrolipoyl)lysine S-succinyltransferase | Succinyl-CoA + Enzyme N6-(dihydrolipoyl)lysine ⇌ CoA + [Dihydrolipoyllysine-residue succinyltransferase] | mitochondrion | - | LOC100281708 [GRMZM2G167156] | -
2-Oxoglutarate:Thiamin diphosphate 2-oxidoreductase(decarboxylating | 2-Oxoglutarate + Thiamin diphosphate + H+ → CO2 + 3-Carboxy-1-hydroxypropyl-ThPP | mitochondrion | - | LOC103648617 [GRMZM2G106099] or LOC100283790 [GRMZM2G013478] | -
3-Carboxy-1-hydroxypropyl-ThPP:lipoamde | 3-Carboxy-1-hydroxypropyl-ThPP + Enzyme N6-(lipoyl)lysine → Thiamin diphosphate + [Dihydrolipoyllysine-residue succinyltransferase] | mitochondrion | - | lox10 [GRMZM2G015419] | -

Genes: LOC541913, LOC103647398, LOC100279194, LOC101202696, LOC103646265, LOC103631953, LOC103639438, LOC103650025, LOC103648617, LOC100283790, AC197705.4_FG, LOC606722, LOC103625743, GRMZM2G171383, LOC100281708, lox10